Pathway figure: Main antibacterial mechanisms of Zn
Paper: Enhanced functionalities of biomaterials through metal ion surface modification. Yujie Tao, et al. Front Bioeng Biotechnol. 2025;13(NA). PMC12034657, F2

Caption: Main antibacterial mechanisms of Zn. (By Figdraw). Zn exerts its antibacterial effects mainly through three pathways: altering bacterial cell membrane permeability, interfering with bacterial metabolic processes, and inducing the production of ROS. Li et al. (2020), Jia et al. (2022), Shokri et al. (2022)
